N1-methyl-N3-aminocarboxypropyl-pseudouridine-modified rRNA biosynthesis
Source: HumanCyc, through Pathway Commons. Organism: Homo sapiens.
The pairs below are inferred automatically from reactions and complexes. Any citations are for those, not for the pair itself.

Relations between its molecules:
EMG1 catalyses a step that precedes the step catalysed by TSR3.
S-adenosyl-L-methionine zwitterion is consumed under control of EMG1 [PMID 11935223, 19463982, 20047967]; TSR3 [PMID 27084949].
S-adenosyl-L-methionine zwitterion is used to produce 5'-S-methyl-5'-thioadenosine [PMID 15485916, 18627462, 20559380, 22761755, 23645155, 23971743 and 2 more]; S-adenosyl-L-homocysteine zwitterion [PMID 14705, 657528, 1508200, 1556110, 2585022, 2758725 and 350 more].
EMG1 controls production of S-adenosyl-L-homocysteine zwitterion [PMID 11935223, 19463982, 20047967].
TSR3 controls production of 5'-S-methyl-5'-thioadenosine [PMID 27084949].

Genes (2): EMG1, TSR3
Small molecules (3): 5'-S-methyl-5'-thioadenosine; S-adenosyl-L-homocysteine zwitterion; S-adenosyl-L-methionine zwitterion